MNXR144586: reaction in the MetaNetX namespace

Reaction: phylloquinone = phylloquinol
Not balanced or not checked.
EC numbers: 1.6.5.-

The same reaction in each source database:
- ModelSEED rxn06494: 2 H+ + Vitamin K1 = Phytonadiol
